Relations of Homo sapiens OR1B1 in Comparative Toxicogenomics Database, through Pathway Commons
Gene-to-gene relations here were derived automatically, often by joining two papers through a shared chemical. They need not mean that one gene acts on the other.

OR1B1 is affected by CGP 52608 [PMID 28238834]; benzo[a]pyrene [PMID 27901495].
OR1B1 is in a complex with RORA.